MNXR118629: reaction in the MetaNetX namespace

Reaction: S-adenosyl-L-homocysteine (MNXM1102167) + 6 H(+) (MNXM1) + Gentamicin C2b (MNXM54876) = S-adenosyl-L-methionine (MNXM1363767) + gentamicin C1a (MNXM736476)
Mass and charge balanced.
Compounds:
- S-adenosyl-L-homocysteine (MNXM1102167; chebi:57856), C14H20N6O5S, charge 0, SMILES NC1=NC=NC2=C1N=CN2[C@@H]1O[C@H](CSCC[C@H]([NH3+])C(=O)[O-])[C@@H](O)[C@H]1O
- H(+) (MNXM1; mnx:PROTON), H, charge 1, SMILES [H+]
- Gentamicin C2b (MNXM54876; chebi:81283), C20H41N5O7, charge 0, SMILES CNC[C@@H]1CC[C@@H](N)[C@@H](O[C@H]2[C@H](O)[C@@H](O[C@H]3OC[C@](C)(O)[C@H](NC)[C@H]3O)[C@H](N)C[C@@H]2N)O1
- S-adenosyl-L-methionine (MNXM1363767; chebi:59789), C15H23N6O5S, charge 1, SMILES C[S+](CC[C@H]([NH3+])C(=O)[O-])C[C@H]1O[C@@H](N2C=NC3=C2N=CN=C3N)[C@H](O)[C@@H]1O
- gentamicin C1a (MNXM736476; chebi:58530), C19H44N5O7, charge 5, SMILES C[NH2+][C@@H]1[C@@H](O)[C@@H](O[C@@H]2[C@@H](O)[C@H](O[C@H]3O[C@H](C[NH3+])CC[C@H]3[NH3+])[C@@H]([NH3+])C[C@H]2[NH3+])OC[C@]1(C)O
EC numbers: 2.1.1

The same reaction in each source database:
- MetaCyc RXN-14346: S-adenosyl-L-methionine + gentamicin C1a => gentamicin C2b + S-adenosyl-L-homocysteine + H+
- ModelSEED rxn43531: S-Adenosyl-L-methionine + Gentamicin C1a = S-Adenosyl-homocysteine + H+ + Sagamicin
